Carbofuran
Magallana gigas, Comparative Toxicogenomics Database, MeSH D002235

Carbofuran results in decreased activity of protein:
- ACHE (PMID 19449386)

Interactions in context:
- [Hexachlorocyclohexane co-treated with metolachlor co-treated with Carbofuran] results in decreased expression of EEF1A1 mRNA (PMID 21075942)
- [Hexachlorocyclohexane co-treated with metolachlor co-treated with Carbofuran] affects the expression of EEF1D mRNA (PMID 21075942)
- [Hexachlorocyclohexane co-treated with metolachlor co-treated with Carbofuran] results in increased expression of EEF1GAMMA mRNA (PMID 21075942)
- [Hexachlorocyclohexane co-treated with metolachlor co-treated with Carbofuran] results in decreased expression of ENO mRNA (PMID 21075942)
- [Hexachlorocyclohexane co-treated with metolachlor co-treated with Carbofuran] results in decreased expression of FTH1 mRNA (PMID 21075942)
- [Hexachlorocyclohexane co-treated with metolachlor co-treated with Carbofuran] results in decreased expression of ND2 mRNA (PMID 21075942)
- [Hexachlorocyclohexane co-treated with metolachlor co-treated with Carbofuran] affects the expression of ND4 mRNA (PMID 21075942)
- [Hexachlorocyclohexane co-treated with metolachlor co-treated with Carbofuran] affects the expression of ND5 mRNA (PMID 21075942)
- [Hexachlorocyclohexane co-treated with metolachlor co-treated with Carbofuran] results in decreased expression of ND6 mRNA (PMID 21075942)
- [Hexachlorocyclohexane co-treated with metolachlor co-treated with Carbofuran] affects the expression of RPL13 mRNA (PMID 21075942)
- [Hexachlorocyclohexane co-treated with metolachlor co-treated with Carbofuran] results in decreased expression of RPL18 mRNA (PMID 21075942)
- [Hexachlorocyclohexane co-treated with metolachlor co-treated with Carbofuran] results in increased expression of RPL19 mRNA (PMID 21075942)
- [Hexachlorocyclohexane co-treated with metolachlor co-treated with Carbofuran] results in increased expression of RPL22 mRNA (PMID 21075942)
- [Hexachlorocyclohexane co-treated with metolachlor co-treated with Carbofuran] affects the expression of RPL3 mRNA (PMID 21075942)
- [Hexachlorocyclohexane co-treated with metolachlor co-treated with Carbofuran] results in decreased expression of RPL30 mRNA (PMID 21075942)
- [Hexachlorocyclohexane co-treated with metolachlor co-treated with Carbofuran] results in decreased expression of RPL31 mRNA (PMID 21075942)
- [Hexachlorocyclohexane co-treated with metolachlor co-treated with Carbofuran] results in decreased expression of RPL34 mRNA (PMID 21075942)
- [Hexachlorocyclohexane co-treated with metolachlor co-treated with Carbofuran] results in decreased expression of RPL35 mRNA (PMID 21075942)
- [Hexachlorocyclohexane co-treated with metolachlor co-treated with Carbofuran] affects the expression of RPL7 mRNA (PMID 21075942)
- [Hexachlorocyclohexane co-treated with metolachlor co-treated with Carbofuran] results in decreased expression of RPL9 mRNA (PMID 21075942)
- [Hexachlorocyclohexane co-treated with metolachlor co-treated with Carbofuran] results in increased expression of RPS11 mRNA (PMID 21075942)
- [Hexachlorocyclohexane co-treated with metolachlor co-treated with Carbofuran] affects the expression of RPS14 mRNA (PMID 21075942)
- [Hexachlorocyclohexane co-treated with metolachlor co-treated with Carbofuran] results in increased expression of RPS19 mRNA (PMID 21075942)
- [Hexachlorocyclohexane co-treated with metolachlor co-treated with Carbofuran] results in increased expression of RPS2 mRNA (PMID 21075942)
- [Hexachlorocyclohexane co-treated with metolachlor co-treated with Carbofuran] results in increased expression of RPS26 mRNA (PMID 21075942)
- [Hexachlorocyclohexane co-treated with metolachlor co-treated with Carbofuran] affects the expression of RPS3 mRNA (PMID 21075942)
- [Hexachlorocyclohexane co-treated with metolachlor co-treated with Carbofuran] results in increased expression of RPS4 mRNA (PMID 21075942)
- [Hexachlorocyclohexane co-treated with metolachlor co-treated with Carbofuran] results in increased expression of RPS6 mRNA (PMID 21075942)
- [Hexachlorocyclohexane co-treated with metolachlor co-treated with Carbofuran] results in decreased expression of SOD2 mRNA (PMID 21075942)
- [Hexachlorocyclohexane co-treated with metolachlor co-treated with Carbofuran] results in increased expression of TPM1 mRNA (PMID 21075942)
- [Hexachlorocyclohexane co-treated with metolachlor co-treated with Carbofuran] results in decreased expression of TRD mRNA (PMID 21075942)
- [Hexachlorocyclohexane co-treated with metolachlor co-treated with Carbofuran] results in decreased expression of TRIM2 mRNA (PMID 21075942)
- [Hexachlorocyclohexane co-treated with metolachlor co-treated with Carbofuran] results in decreased expression of TUBB mRNA (PMID 21075942)
